Cd200r3
Organism: Mus musculus
Protein name: Cell surface glycoprotein CD200 receptor 3

Ligands in cell-cell communication lists:
1. Cd200 (OX-2 membrane glycoprotein): listed by CellChatDB v2, ConnectomeDB2025; CD200 signalling; cell-cell contact; PMID 22020332, 15187158